L-methionine biosynthesis via de novo pathway in Blochmanniella pennsylvanica (strain BPEN)

Class: Amino-acid biosynthesis

Sub-pathway: L-methionine from L-homocysteine (MetE route)
Step 1 of 1: 5-methyltetrahydropteroyltriglutamate--homocysteine methyltransferase, gene metE (BPEN_652), UniProt Q491V4, EC 2.1.1.14
  5-methyltetrahydropteroyltri-L-glutamate + L-homocysteine = tetrahydropteroyltri-L-glutamate + L-methionine [RHEA:21196]
  Cofactors: Zn(2+)
  Evidence for the pathway: by sequence model

Sub-pathway: O-succinyl-L-homoserine from L-homoserine
Step 1 of 1: Homoserine O-succinyltransferase, gene metAS (BPEN_657), UniProt Q491U9, EC 2.3.1.46
  L-homoserine + succinyl-CoA = O-succinyl-L-homoserine + CoA [RHEA:22008]
  Location: Cytoplasm
  Evidence for the pathway: by sequence model
